Glycolysis in Ralstonia pickettii (strain 12J)

Class: Carbohydrate degradation

Sub-pathway: D-glyceraldehyde 3-phosphate and glycerone phosphate from D-glucose
Step 2 of 4: Glucose-6-phosphate isomerase, gene pgi (Rpic_1861), UniProt B2UF65, EC 5.3.1.9
  alpha-D-glucose 6-phosphate = beta-D-fructose 6-phosphate [RHEA:11816]
  Location: Cytoplasm
  Evidence for the pathway: by sequence model

Sub-pathway: pyruvate from D-glyceraldehyde 3-phosphate
Step 4 of 5: Enolase, gene eno (Rpic_0972), UniProt B2U9C3, EC 4.2.1.11
  (2R)-2-phosphoglycerate = phosphoenolpyruvate + H2O [RHEA:10164]
  Cofactors: Mg(2+)
  Location: Cytoplasm. Secreted. Cell surface
  Function: Catalyzes the reversible conversion of 2-phosphoglycerate (2-PG) into phosphoenolpyruvate (PEP). It is essential for the degradation of carbohydrates via glycolysis.
  Evidence for the pathway: by sequence model
